TPS Osmotic Stress Response Pathway Model
Synthesizing Signaling Pathways from Temporal Phosphoproteomic Data. Ali Sinan Kӧksal, et al. Cell Rep. 2018 Sep 25;24(13):3607-3618. PMC6295338, F4

(A) The portion of the TPS yeast osmotic stress response pathway model for which both proteins are in the osmotic stress reference pathway. TPS correctly recovers the core pathway structure from the Sho1 osmosensor to the primary kinases and transcription factors by ordering proteins based on the phosphorylation timing. Twelve of these pathway interactions are supported by the KEGG high-osmolarity pathway or other literature (). Node and edge visualizations are as in . Note that three interactions (Ste50 → Pbs2, Ste50 → Ssk2, and Rck2 → Pbs2), derived from references (; ), are not found in other curated versions of the yeast interaction network.(B) A zoomed view of the TPS pathway depicting Rck2 and the proteins it is predicted to interact with. All four proteins predicted to be activated by Rck2—Fpk1, Pik1, Rod1, and YLR257W—displayed decreased phosphorylation in the RCK2 mutant strain (), as did predicted targets Mlf3, Sla1, and YHR131C.See also and and .
